Type: protein
Organism: Homo sapiens

Curated causal relations that act on it:
- PTH (Parathyroid hormone) up-regulates [this protein] by binding.
  Evidence (PMID 18981475; Homo sapiens): Here we show that binding of pth to its receptor [this protein] induced association of lrp6, a coreceptor of wnt, with [this protein]. The formation of the ternary complex containing pth, [this protein], and lrp6 promoted rapid phosphorylation of lrp6, which resulted in the recruitment of axin to lrp6, and stabilization of beta-catenin.
- PTHLH (Parathyroid hormone-related protein) up-regulates the activity of [this protein] by binding.
  Evidence (PMID 8683730; in vitro): Prostate-specific antigen was found to specifically cleave PTHrP 1-141 in a time- and dose-dependent manner. The preferred PSA cleavage site of PTHrP 1-141 was determined to be at the carboxyl-terminus of phenylalanine 23, consistent with chymotryptic-like enzymatic activity of PSA. Cleavage of PTHrP by PSA completely abolished the ability of PTHrP to stimulate cAMP production.
- Parathyroid hormone-related peptide (1-36) (small molecule) up-regulates the activity of [this protein] by chemical activation.
  Evidence (PMID 31160049; Homo sapiens, HEK-293A cell; Ligand-GPCR dataset): Here we systematically quantified ligand-induced interactions between 148 GPCRs and all 11 unique G alpha subunit C-termini. For each receptor, we probed chimeric G alpha subunit activation via a transforming growth factor-alpha (TGF alpha) shedding response in HEK293 cells lacking endogenous Gq/11- and G12/13- signaling.   We defined positive coupling if any member of the subfamily scored LogRAi ≥ -1 and negative coupling if all of the members scored LogRAi < -1 (Figure 3A-B). ROC analysis gives AUC = 0.78 (Figure S4A) when considering high-confidence known coupling data and suggested a threshold of LogRAi ≥ -1.0 for defining true couplings.   The score associated to this interaction has a LogRAi ≥ -1.0.

Regulated entity: PTH1R
Identifier: Q03431
Protein name: Parathyroid hormone/parathyroid hormone-related peptide receptor